Curated chemical-gene interactions, Comparative Toxicogenomics Database
Organism: Rattus norvegicus

The compound results in decreased activity of protein:
- Slc18a2 (PMID 20805303)

Compound: 2,5-di-(2-phenethyl)pyrrolidine (MeSH C555559)
